EC 3.2.1.52: beta-N-acetylhexosaminidase (BRENDA) (part 15 of 23)
Reaction: hydrolysis of terminal non-reducing N-acetyl-D-hexosamine residues in N-acetyl-beta-D-hexosaminides

Specific activity (continued):
- 60.6 µmol/min/mg (substrate: p-nitrophenyl-beta-2-acetamido-2-deoxy-D-glucopyranoside); Bombyx mori [Koga 1986]
- 62 µmol/min/mg (substrate: p-nitrophenyl-beta-2-acetamido-2-deoxy-D-glucopyranoside, microsomal enzyme); Gallus gallus [Ogawa 1983]
- 62.9 µmol/min/mg (substrate: phenyl-N-acetyl-beta-D-glucosaminide); Octopus vulgaris [Ceccarini 1983]
- 67 µmol/min/mg (substrate: p-nitrophenyl-beta-2-acetamido-2-deoxy-D-glucopyranoside); Trametes cinnabarina, Styela plicata [Ohtakara 1988, Shigeta 1982, Ohtakara 1981]
- 68.4 µmol/min/mg (substrate: p-nitrophenyl-beta-2-acetamido-2-deoxy-D-glucopyranoside, egg white-enzyme); Gallus gallus [Ogawa 1983]
- 7.25 µmol/min/mg (beta-NAHA-IB, substrate: p-nitrophenyl-beta-2-acetamido-2-deoxy-D-glucopyranoside); Pisum sativum [Harley 1987]
- 7.5 µmol/min/mg (pH 4.0, 60°C); Saccharolobus solfataricus [Ferrara 2014]
- 7.8 µmol/min/mg (substrate: p-nitrophenyl-beta-2-acetamido-2-deoxy-D-galactopyranoside); Helicella ericetorum [Calvo 1978]
- 77.84 µmol/min/mg (substrate: 4-methylumbelliferyl-2-acetamido-2-deoxy-beta-D-glucopyranoside, normal enzyme); Homo sapiens [Kress 1982]
- 77290 µmol/min/mg (substrate: p-nitrophenyl-beta-2-acetamido-2-deoxy-D-glucopyranoside); Rhipicephalus microplus [Del Pino 1999]
- 817.8 µmol/min/mg (substrate: p-nitrophenyl-beta-2-acetamido-2-deoxy-D-glucopyranoside); Bipolaris sorokiniana [Geimba 1998]
- 84.7 µmol/min/mg (substrate: p-nitrophenyl-beta-2-acetamido-2-deoxy-D-glucopyranoside, lysosomal enzyme); Gallus gallus [Ogawa 1983]
- 9.31 µmol/min/mg (isoenzyme II); Capsicum annuum [Jagadeesh 2002]
- 9.737 µmol/min/mg (substrate: p-nitrophenyl-beta-2-acetamido-2-deoxy-D-glucopyranoside); Brassica oleracea [Chang 1998]
- 90 µmol/min/mg (substrate: phenyl-N-acetyl-beta-D-glucosaminide); Turbatrix aceti [Bedi 1984]
- 90.63 µmol/min/mg (substrate: 4-methylumbelliferyl-2-acetamido-2-deoxy-beta-D-glucopyranoside, I-cell enzyme); Homo sapiens [Kress 1982]
- 92 µmol/min/mg; Citrullus lanatus [Nakagawa 1988]

Function:
- malfunction (Hex is linked to osteoarthritis and lysosomal storage disorders); Homo sapiens [Ho 2010]
- physiological function (Hex is the predominant glycosidase released by chondrocytes to degrade glycosaminoglycan); Homo sapiens [Ho 2010]
- physiological function (HexO2 gene insertion mutants show decreased colonization by arbuscular mycorrhizal fungi while nodulation is not affected); Medicago truncatula [Wang 2023]
- physiological function (gene silencing using RNAi of alpha-mannosidase and beta-D-N-acetylhexosaminidase leads to fruits approximately two times firmer compared with the control and to delay in fruit deterioration by approximately 7 d); Capsicum annuum [Ghosh 2011]
- physiological function (knock-down by RNAi. Before pupation, most of the larvae injected with RNA1 survive without any visible changes in phenotype and appear similar to those injected with control. At the pupation stage, 20% of the RNAi-injected larvae show abnormal phenotypes that are absent in control larvae and die 1 or 2 days after pupation. All of the larvae with abnormal phenotypes fail to shed their old cuticles completely before new ones started to form underneath); Ostrinia furnacalis [Liu 2011]
- physiological function (the enzyme is a large, extracellular carbohydrate-active virulence factor involved in host-pathogen interactions, overview. It is a 1001-amino acid multimodular homologue of the Clostridium perfringens mu-toxin); Clostridium perfringens [Ficko-Blean 2009]
- physiological function (the enzyme may be responsible for degrading chito-oligosaccharides that are produced by the chitinolytic system of Lactobacillus lactis); Lactococcus lactis [Nguyen 2012]
- physiological function (the enzyme plays an important role in molting, digestion of chitinous foods, and defense systems against parasites); Penaeus vannamei [Xie 2009b]

Expression:
- up-regulated (HexO2 expression is upregulated during symbiosis); Medicago truncatula [Wang 2023]
- up-regulated (during the molting stages, the enzyme mRNA expression is well-regulated and its expression reaches the highest level at the molting stage E. After being challenged with Vibrio parahaemolyticus and Aeromonas hydrophila, the enzyme expression is up-regulated significantly at 6 h and reaches the peak at 12 h); Palaemon carinicauda [Sun 2018]
- up-regulated (transcripts as well as enzyme activity increase with the ripening and/or softening of capsicum fruit); Capsicum annuum [Ghosh 2011]

Localisation:
- acrosome; Bos taurus [Khar 1977]
- cell wall; Capsicum annuum [Ghosh 2011]
- cytoplasm; Oryctolagus cuniculus, Escherichia coli, Mus musculus [Farooqui 1980, Yem 1976, Gutternigg 2009]
- cytosol; Homo sapiens [Massaccesi 2007]
- cytosol (mostly localized); Bos taurus [Gao 2001]
- extracellular; Trametes cinnabarina, Cupiennius salei, Leishmania major, Mucor fragilis, Penicillium oxalicum, Acremonium persicinum, Trichoderma harzianum, Bipolaris sorokiniana, Geobacillus stearothermophilus, Turbatrix aceti, Bacillus sp. (in: Bacteria), Sclerotinia fructigena, Streptomyces sp., Candida albicans, Aeromonas sp., Aspergillus oryzae, Oryctolagus cuniculus, Clostridium perfringens, Medicago truncatula [Ohtakara 1988, Mommsen 1980, Schlein 1991, Yamamoto 1986, Yamamoto 1985, Ohtakara 1981, Eriquez 1979, Koga 1991, Geimba 1998, Sakai 1994, Bedi 1984, Ortiz 1972, Reyes 1973, Trimble 1982, Jenkinson 1987, Lien 2007, Ettrich 2007, Andersson 2006, Ficko-Blean 2009, Skerlova 2018, Wang 2023]
- extracellular (BmCHI-h is rapidly secreted from virus-infected BmN cells); Bombyx mori [Daimon 2006]
- extracellular (in milk of cows with mastitis of the mammary gland high concentrations of enzymes are found); Bos taurus [Kitchen 1985]
- extracellular (in mucolipidosis patients); Homo sapiens [Kress 1982]
- extracellular (in newborns with hypoxia excretion is higher than in other groups); Homo sapiens [Perez 1999b]
- extracellular (the fungus has the ability to store a high amount of EXC1Y in an active form and secrete it into the medium later); Trichoderma harzianum [Ramot 2004]
- intracellular (the fungus has the ability to store a high amount of EXC1Y in an active form and secrete it into the medium later); Trichoderma harzianum [Ramot 2004]
- lysosome; Gallus gallus, Homo sapiens, Sus scrofa, Rattus norvegicus, Bos taurus, Canavalia sp. [Ogawa 1983, Perez 1999a, Ribeiro 1991, Prence 1996, Perez 1999b, Church 1992, Miller 1993, Den Tandt 1991, Mahuran 1990, Devery 1984, Tancini 2000, Marciniak 2006, Li 2009, Tropak 2015]
- lysosome (in healthy humans); Homo sapiens [Kress 1982]
- membrane; Mycolicibacterium phlei, Mycobacterium tuberculosis variant microti, Mycobacterium leprae, Trichomonas vaginalis, Rhinella arenarum, Homo sapiens, Drosophila melanogaster [Wheeler 1982, Sanon 2001, Martinez 2000, Massaccesi 2007, Kim 2009]
- microsome; Gallus gallus, Rhipicephalus microplus [Ogawa 1983, Del Pino 1999]
- nucleoplasm; Homo sapiens [Alteen 2016]
- nucleus; Mus musculus, Bos taurus [Gutternigg 2009, Gao 2001]
- periplasm; Vibrio furnissii, Candida albicans [Keyhani 1996, Jenkinson 1987]
- plasma membrane; Arabidopsis thaliana [Strasser 2007]
- plasma membrane (DmHEXA); Drosophila melanogaster [Cattaneo 2006]
- plasma membrane (DmHEXB); Drosophila melanogaster [Cattaneo 2006]
- protein body; Pisum sativum [Harley 1987]
- vacuole (HEXO1 participates in N-glycan trimming in the vacuole); Arabidopsis thaliana [Strasser 2007]

Source tissue:
- BmNPV CHIA is localized within the virus-infected cells, probably because of the presence of a C-terminal endoplasmic reticulum retention motif on BmNPV CHIA; Bombyx mori nucleopolyhedrovirus [Daimon 2006]
- FDL is expressed in midgut, but its expression in the carcass is approximately triple that in the midgut; Tribolium castaneum [Hogenkamp 2008]
- GM3461 cell line; Homo sapiens [Rountree 2009]
- NAG1 transcripts are the most abundant, particularly at the late pupal stage. Transcript levels of NAG1 are comparable in both the midgut and carcass; Tribolium castaneum [Hogenkamp 2008]
- NAG2 is expressed at far higher levels in the midgut than in the carcass; Tribolium castaneum [Hogenkamp 2008]
- NAG3 transcripts are the least abundant, even at their peak levels in the late larval stages. NAG3 is expressed at far higher levels in the midgut than in the carcass; Tribolium castaneum [Hogenkamp 2008]
- fifth instar larva integument; Ostrinia furnacalis [Yang 2008]
- larynx cancer cell; Homo sapiens [Olszewska 2009]
- no activity in saliva; Rhipicephalus microplus [Del Pino 1999]
- no expression of BmGlcNAcase 2 in pupa; Bombyx mori [Kokuho 2010]
- not detected in heart, gill, eyestalk, nerve or muscle; Palaemon carinicauda [Sun 2018]
- not detected in the stem, leaves, and roots; Capsicum annuum [Ghosh 2011]
- ventricle; Mus musculus [Gutternigg 2009]
- alimentary canal; Bombyx mori [Koga 1987, Koga 1986]
- amniotic fluid; Homo sapiens [Prence 1996, Stirling 1972]
- atrium; Mus musculus [Gutternigg 2009]
- basophilic leukemia cell line; Rattus norvegicus [Gehlhar 2005]
- blood elevated activity of N-acetyl-beta-hexosaminidase in subjects with asthma; Homo sapiens [Tomasiak 2008]
- blood serum; Homo sapiens [Popko 2007]
- BmN cell; Bombyx mori [Kokuho 2010]
- brain; Rattus norvegicus, Bos taurus, Homo sapiens, Sus scrofa [Izumi 1983, Frohwein 1967, Potier 1979, Garcia-Alonso 1990, Gao 2001]
- cell culture (cells in SE phase); Coccidioides posadasii [Lunetta 2010]
- cell culture (liquid culture); Serratia marcescens [Kurakake 2003]
- cerebral cortex (in affected cats with GM2 gangliosidosis, hexosaminidase beta-subunit mRNA levels are approximately 1.5times higher than normal, while beta-subunit protein levels are substantially reduced); Felis catus [Bradbury 2009]
- cholesteatoma tissue (about 2fold increase in N-acetyl-beta-D-hexosaminidase activity compared to normal adult retroauricular skin); Homo sapiens [Olszewska 2007]
- chondrocyte; Homo sapiens [Ho 2010]
- chorionic villus; Homo sapiens [Prence 1996]
- colonic carcinoma cell; Rattus norvegicus [Mian 1979]
- colonic mucosa; Rattus norvegicus [Mian 1979]
- commercial preparation; Carica papaya [Chen 2011]
- cotyledon; Pisum sativum, Lupinus luteus [Harley 1987, Pocsi 1990a]
- cotyledon (forms I and II); Trigonella foenum-graecum [Bouquelet 1978, Bouquelet 1976]
- culture filtrate; Trametes cinnabarina, Penicillium oxalicum, Acremonium persicinum, Trichoderma harzianum, Bipolaris sorokiniana, Geobacillus stearothermophilus, Turbatrix aceti, Bacillus sp. (in: Bacteria), Sclerotinia fructigena, Streptomyces sp., Candida albicans [Ohtakara 1988, Yamamoto 1985, Ohtakara 1981, Eriquez 1979, Koga 1991, Geimba 1998, Sakai 1994, Bedi 1984, Ortiz 1972, Reyes 1973, Trimble 1982, Jenkinson 1987]
- culture filtrate (low molecular weight form); Mucor fragilis [Yamamoto 1986]
- culture fluid; Aspergillus oryzae, Penicillium oxalicum [Vanek 2011, Ryslava 2011]
- culture medium (BmCHI-h is rapidly secreted from virus-infected BmN cells); Bombyx mori [Daimon 2006]
- digestive gland; Patella vulgata, Helicella ericetorum [Bannister 1973, Calvo 1978, Phizackerley 1974]
- digestive juice; Cupiennius salei [Mommsen 1980]
- egg (egg white); Gallus gallus [Ogawa 1983]
- embryo; Zea mays, Bombyx mori [Oikawa 2003, Kokuho 2010]
- embryo (forms III and IV); Trigonella foenum-graecum [Bouquelet 1978, Bouquelet 1976]
- endosperm (form II); Trigonella foenum-graecum [Bouquelet 1976]
- endosperm (forms I and II); Trigonella foenum-graecum [Bouquelet 1978]
- epidermis (high expression); Palaemon carinicauda [Sun 2018]
- epididymis; Bos taurus [Pokorny 1975]
- epididymis (from caput, corpus and caudal region of epididymis); Rattus norvegicus [Hall 1992]
- erythrocyte; Homo sapiens [Massaccesi 2007]
- fat body (of fifth instar larvae, BmGlcNAcase 1); Bombyx mori [Kokuho 2010]
- fat body (of fifth instar larvae, low expression level of BmGlcNAcase 2); Bombyx mori [Kokuho 2010]
- fetus (fetal membrane); Homo sapiens [Stirling 1972]
- fibroblast; Homo sapiens [Prence 1996, Tropak 2015]
- fibroblast (skin fibroblast); Homo sapiens [Ribeiro 1991]
- fruit; Citrullus lanatus, Solanum lycopersicum, Capsicum annuum, Carica papaya, Mangifera indica, Musca sp. [Nakagawa 1988, Jagadeesh 2002]
- fruit (maximum activity at red stage of fruit ripening); Capsicum annuum [Ghosh 2011]
- fruit (specific activity of beta-acetylhexosaminidase increases during ripening with a peak at the climacteric stage, isoenzyme I); Solanum lycopersicum [Jagadeesh 2006]
- fruit (specific activity of beta-acetylhexosaminidase increases during ripening with a peak at the climacteric stage, isoenzyme II); Solanum lycopersicum [Jagadeesh 2006]
- gastric mucosa; Sus scrofa [Devery 1984]
- granulocyte; Homo sapiens [Den Tandt 1991]
- head (of fifth instar larvae, BmGlcNAcase 1); Bombyx mori [Kokuho 2010]
- head (of fifth instar larvae, low expression level of BmGlcNAcase 2); Bombyx mori [Kokuho 2010]
- HEK-293 cell; Homo sapiens [Gutternigg 2009]
- hemolymph; Rhipicephalus microplus, Bombyx mori [Del Pino 1999, Kimura 1976]
- hemolymph (of fifth instar larvae, BmGlcNAcase 1); Bombyx mori [Kokuho 2010]
- hepatopancreas; Mizuhopecten yessoensis, Octopus vulgaris [Sakai 1993, Ceccarini 1983]
- hepatopancreas (highest expression); Palaemon carinicauda [Sun 2018]
- integument; Bombyx mori [Koga 1987]
- intestine; Palaemon carinicauda [Sun 2018]
- kidney; Mus musculus, Bos taurus [Gutternigg 2009, Rountree 2009]
- kidney (a similar pattern in activity of isoforms of isoenzymes A and B in normal and cancerous renal tissue is observed); Homo sapiens [Borzym-Kluczyk 2007]
- kidney (increased activity in pregnant rats); Rattus norvegicus [Tancini 2000]
- lacrimal gland (cell culture); Oryctolagus cuniculus [Andersson 2005]
- lacrimal gland (the enzyme is secreted by lacrimal gland); Oryctolagus cuniculus [Andersson 2006]
- lacrimal gland acinar cell (the enzyme is secreted by acinar cells in primary culture); Oryctolagus cuniculus [Andersson 2006]
- larva; Rhipicephalus microplus [Del Pino 1999]
- larva (BmGlcNAcase 2, first to fourth instar stage, only in some tissue in the fifth instar larvae stage, overview); Bombyx mori [Kokuho 2010]
- larva (first to fifth instar stage); Bombyx mori [Kokuho 2010]
- latex; Carica papaya [Chen 2011]
- leaf; Brassica oleracea [Chang 1998]

References:
[Wheeler 1982] Wheeler, P.R.; Bharadwaj, V.P.; Gregory, D. N-Acetyl-beta-glucosaminidase, beta-glucuronidase and acid phosphatase in Mycobacterium leprae (1982), J. Gen. Microbiol., 128, 1063-1071.
[Nakagawa 1988] Nakagawa, H.; Enomoto, N.; Asakawa, M.; Uda, Y. Purification and characterization of alpha-mannosidase and beta-N-acetylhexosaminidase from watermelon fruit (1988), Agric. Biol. Chem., 52, 2223-2230.
[Izumi 1983] Izumi, T.; Suzuki, K. Neutral beta-N-acetylhexosaminidases of rat brain. Purification and enzymatic and immunological characterization (1983), J. Biol. Chem., 258, 6991-6999.
[Frohwein 1967] Frohwein, Y.Z.; Gatt, S. Isolation of beta-N-acetylhexosaminidase, beta-N-acetylglucosaminidase, and beta-N-acetylgalactosaminidase from calf brain (1967), Biochemistry, 6, 2775-2782.
[Bannister 1973] Bannister, J.V.; Phizackerley, P.J.R. Purification of an N-acetylglucosaminidase from the limpet Patella vulgata L. (1973), FEBS Lett., 29, 313-317.
[Ohtakara 1988] Ohtakara, A. Chitinase and beta-N-acetylhexosaminidase from Pycnoporus cinnabarinus (1988), Methods Enzymol., 161, 462-470.
[Mommsen 1980] Mommsen, T.P. Chitinase and beta-N-acetylglucosaminidase from the digestive fluid of the spider, Cupiennius salei (1980), Biochim. Biophys. Acta, 612, 361-372.
[Schlein 1991] Schlein, Y.; Jacobosn, R.L.; Shlomai, J. Chitinase secreted by Leishmania in the sandfly vector (1991), Proc. R. Soc. Lond. B Biol. Sci., 245, 121-126.
[Harley 1987] Harley, S.M.; Beevers, L. Isozymes of beta-N-acetylhexosaminidase from pea seeds (Pisum sativum L.) (1987), Plant Physiol., 85, 1118-1122.
[Yamamoto 1986] Yamamoto, K.; Tsuji, Y.; Matsushita, S.; Kumagai, H.; Tochikura, T. Purification and properties of beta-N-acetylhexosaminidase from Mucor fragilis grown in bovine blood (1986), Appl. Environ. Microbiol., 51, 1019-1023.
[Yamamoto 1985] Yamamoto, K.; Lee, K.M.; Kumagai, H.; Tochikura, T. Purification and characterization of beta-N-acetylhexosaminidase from Penicillium oxalicum (1985), Agric. Biol. Chem., 49, 611-619.
[Ogawa 1983] Ogawa, Y.; Nakamura, R.; Sato, Y. Purification of beta-N-acetylhexosaminidase from egg white abd the microsomal and lysosomal fractions of hen oviduct (1983), Agric. Biol. Chem., 47, 2085-2089.
[Kress 1982] Kress, B.C.; Hirani, S.; Freeze, H.H.; Little, L.; Miller, A.L. Mucolipidosis III beta-N-acetyl-D-hexosaminidase A. Purification and properties (1982), Biochem. J., 207, 421-428.
[Shigeta 1982] Shigeta, S.; Matsuda, A.; Oka, S. Purification and characterization of a beta-N-acetylhexosaminidase of sea-squirt (1982), J. Biochem., 92, 163-172.
[Ohtakara 1981] Ohtakara, A.; Yoshida, M.; Murakami, M.; Izumi, T. Purification and characterization of beta-N-acetylhexosaminidase from Pycnoporus cinnabarinus (1981), Agric. Biol. Chem., 45, 239-247.
[Farooqui 1980] Farooqui, A.A.; Srivastava, P.N. Isolation of beta-N-acetylhexosaminidase from rabbit semen and its role in fertilization (1980), Biochem. J., 191, 827-834.
[Potier 1979] Potier, M.; Teitelbaum, J.; Melancon, S.B.; Dallaire, L. Purification and some properties of liver and brain beta-N-acetyl-hexosaminidase S (1979), Biochim. Biophys. Acta, 566, 80-87.
[Eriquez 1979] Eriquez, L.A.; Pisano, M.A. Purification and characterization of an extracellular beta-N-acetylhexosaminidase from Paecilomyces persicinus (1979), J. Bacteriol., 137, 620-626.
[Mian 1979] Mian, N.; Herries, D.G.; Cowen, D.M.; Batte, E.A. The multiple forms and kinetic properties of the N-acetyl-beta-D-hexosaminidases from colonic tumours and mucosa of rats treated with 1,2-dimethylhydrazine (1979), Biochem. J., 177, 319-330.
[Calvo 1978] Calvo, P.; Reglero, A.; Cabezas, J.A. Purification and properties of beta-N-acetylhexosaminidase from the mollusc Helicella ericetorum Muller (1978), Biochem. J., 175, 743-750.
[Bouquelet 1978] Bouquelet, S.; Spik, G. Properties of four molecular forms of N-acetyl-beta-D-hexosaminidase isolated from germinating seeds of fenugreek (Trigonella foenum graecum) (1978), Eur. J. Biochem., 84, 551-559.
[Bouquelet 1976] Bouquelet, S.; Spik, G. Characterization and localization of four forms of N-acetyl-beta-D-hexosaminidase from fenugreek (Trigonella foenum graecum) germinated seeds (1976), FEBS Lett., 63, 95-101.
[Pokorny 1975] Pokorny, M.; Glaudemans, P.J. Purification of N-acetyl beta-D-hexosaminidase from bull epididymis by affinity chromatography (1975), FEBS Lett., 50, 66-69.
[Perez 1999a] Perez, L.F.; Ribeiro, H.M.; Casal, J.A.; Pinto, R.A.; Sa Miranda, M.C.; Tutor, J.C. Thermodynamic characterization of the mutated isoenzyme A of beta-N-acetylhexosaminidase in GM2-gangliosidosis B1 variant (1999), Clin. Chim. Acta, 285, 45-51.
[Del Pino 1999] Del Pino, F.B.; Brandelli, A.; Termignoni, C.; Gonzales, J.C.; Henriques, J.A.P.; Dewes, H. Purification and characterization of beta-N-acetylhexosaminidase from bovine tick Boophilus microplus (Ixodide) larvae (1999), Comp. Biochem. Physiol. B, 123, 193-200.
[Koga 1991] Koga, K.; Iwamoto, Y.; Sakamoto, H.; Hatano, K.; Sano, M.; Kato, I. Purification and characterization of beta-N-acetylhexosaminidase from Trichoderma harzianum (1991), Agric. Biol. Chem., 55, 2817-2823.
[Keyhani 1996] Keyhani, N.O.; Roseman, S. The chitin catabolic cascade in the marine bacterium Vibrio furnissii: Molecular cloning, isolation, and characterization of a periplasmic beta-N-acetylhexosaminidase (1996), J. Biol. Chem., 271, 33425-33432.
[Garcia-Alonso 1990] Garcia-Alonso, J.; Reglero, A.; Cabezas, J.A. Purification and properties of beta-N-acetylhexosaminidase A from pig brain (1990), Int. J. Biochem., 22, 645-651.
[Chang 1998] Chang, C.T.; Young, F.P.; Chang, M.H.; Sung, H.Y. Purification and properties of beta-N-acetylhexosaminidase from cabbage (1998), Biochem. Mol. Biol. Int., 45, 371-380.
[Hall 1992] Hall, J.C.; Kochins, J.G.; Perez, F.M. Purification and characterization of N-acetyl-beta-D-hexosaminidase in different anatomical regions of the adult rat epididymis (1992), Biochem. Int., 28, 613-620.
[Ribeiro 1991] Ribeiro, M.G.; Pinto, R.A.; Dos Santos, M.R.; Maia, M.; Sa Miranda, M.C. Biochemical characterization of beta-acetylhexosaminidase in different biological specimens from eleven patients with GM2-gangliosidosis B1 variant (1991), J. Inherit. Metab. Dis., 14, 715-720.
[Prence 1996] Prence, E.M.; Zalewski, I.; Natowicz, M.R. Unusual thermolability properties of beta-hexosaminidase: Studies of enzyme from cultured cells and clinical implications (1996), Am. J. Med. Genet., 65, 320-324.
[Perez 1999b] Perez, L.F.; Martinez, M.I.; Ribeiro, H.M.; Pinto, R.A.; Sa Miranda, M.C.; Tutor, J.C. Characterization of the isoenzyme profile of beta-N-acetylhexosaminidase in the urine of newborns (1999), Clin. Chem. Lab. Med., 37, 765-769.
[Geimba 1998] Geimba, M.P.; Riffel, A.; Brandelli, A. Purification and characterization of beta-N-acetylhexosaminidase from the phytopathogenic fungus Bipolaris sorokiniana (1998), J. Appl. Microbiol., 85, 708-714.
[Church 1992] Church, W.B.; Swenson, L.; James, M.N.G. Crystallization of human beta-N-acetylhexosaminidase B (1992), J. Mol. Biol., 227, 577-580.
[Miller 1993] Miller, A.L.; Norton, V.; Robertson, R.; Jenks, M.; Yeh, R.Y.; Wright, D. Light and heavy lysosomes: characterization of N-acetyl-beta-D-hexosaminidase isolatad from normal and I-cell disease lymphoblasts (1993), Glycobiology, 3, 313-318.
[Sakai 1993] Sakai, T.; Nakanishi, Y.; Kato, I. Purification and characterization of beta-N-acetyl-D-hexosaminidase from the mid-gut gland of scallop (Patinopecten yessoensis) (1993), Biosci. Biotechnol. Biochem., 57, 965-968.
[Sakai 1994] Sakai, K.; Narihara, M.; Kasama, Y.; Wakayama, M.; Moriguchi, M. Purification and characterization of thermostable beta-N-acetylhexosaminidase of Bacillus stearothermophilus CH-4 isolated from chitin-containing compost (1994), Appl. Environ. Microbiol., 60, 2911-2915.
[Pocsi 1990a] Pocsi, I.; Kiss, L.; Nanasi, P. Studies on the N-acetyl-beta-D-hexosaminidase B from germinating Lupinus luteus L. seeds: I. Purification and characterization (1990), Biochim. Biophys. Acta, 1039, 110-118.
[Den Tandt 1991] Den Tandt, W.R.; Scharpe, S. Characteristics of hexosaminidase A in homogenates of white blood cells using methylumbelliferyl-N-acetyl-beta-D-glucosaminide-6-sulphate as substrate (1991), Clin. Chim. Acta, 199, 231-236.
[Mahuran 1990] Mahuran, D.J. Characterization of human placental beta-hexosaminidase I2: Proteolytic processing intermediates of hexosaminidase A (1990), J. Biol. Chem., 265, 6794-6799.
[Koga 1987] Koga, D.; Shimazaki, C.; Yamamoto, K.; Inoue, K.; Kimura, S.; Ide, A. beta-N-Acetyl-D-glucosaminidases from integument of the silkworm, Bombyx mori: Comparative biochemistry with the pupal alimentary canal enzyme (1987), Agric. Biol. Chem., 51, 1679-1681.
[Koga 1986] Koga, D.; Nakashima, M.; Matsukara, T.; Kimura, S.; Ide, A. Purification and properties of beta-N-acetyl-D-glucosaminidase from alimentary canal of the silkworm, Bombyx mori (1986), Agric. Biol. Chem., 50, 2357-2368.
[Kitchen 1985] Kitchen, B.J.; Masters, C.J. Purification and properties of bovine mammary gland N-acetyl-beta-D-glucosaminidase (1985), Biochim. Biophys. Acta, 831, 125-132.
[Bedi 1984] Bedi, G.S.; Shah, R.H.; Bahl, O.P. Studies on Turbatrix aceti beta-N-acetylglucosaminidase. 1.Purification and physicochemical characterization (1984), Arch. Biochem. Biophys., 233, 237-250.
[Devery 1984] Devery, R.; Collins, P.; Johnson, A.; Watson, G. Purification of pig gastric-mucosal N-acetyl-beta-D-glucosaminidase (1984), Biochem. Soc. Trans., 12, 460.
[Ceccarini 1983] Ceccarini, C.; D'Aniello, A.; Cacace, M.G.; Atkinson, P.H. Purification and characterization of a beta-N-acetylglucosaminidase from Octopus vulgaris. Determination of specificity by using 360-MHz 1H-NMR spectroscopy (1983), Eur. J. Biochem., 132, 469-476.
[Khar 1977] Khar, A.; Anand, S.R. Studies on the glycosidases of semen. Purification and properties of beta-N-acetylglucosaminidase from bull sperm (1977), Biochim. Biophys. Acta, 483, 141-151.
[Kimura 1976] Kimura, S. Insect haemolymph exo-beta-N-acetylglucosaminidase from Bombyx mori (1976), Biochim. Biophys. Acta, 446, 399-406.
[Yem 1976] Yem, D.W.; Wu, H.C. Purification and properties of beta-N-acetylglucosaminidase from Escherichia coli (1976), J. Bacteriol., 125, 324-331.
[Phizackerley 1974] Phizackerley, P.J.R.; Bannister, J.V. The characterization of N-acetylglucosaminidases from the limpet Patella vulgata L. (1974), Biochim. Biophys. Acta, 362, 129-135.
[Ortiz 1972] Ortiz, J.M.; Gillespie, J.B.; Berkeley, R.C.W. An exo-beta-N-acetylglucosaminidase from Bacillus subtilis B. Extraction and purification (1972), Biochim. Biophys. Acta, 289, 174-186.
[Reyes 1973] Reyes, F.; Byrde, R.J. Partial purification and properties of a beta-N-acetylglucosaminidase from the fungus Sclerotina fructigena (1973), Biochem. J., 131, 381-388.
[Stirling 1972] Stirling, J.L. Separation and characterization of N-acetyl-beta-glucosaminidases A and P from maternal serum (1972), Biochim. Biophys. Acta, 271, 154-162.
[Trimble 1982] Trimble, R.B.; Tarentino, A.L.; Evans Aumick, G.; Maley, F. endo-beta-N-Acetylglucosaminidase L from Streptomyces plicatus (1982), Methods Enzymol., 83, 603-610.
[Jenkinson 1987] Jenkinson, H.F.; Shepherd, M.G. A mutant of Candida albicans deficient in beta-N-acetylglucosaminidase (chitobiase) (1987), J. Gen. Microbiol., 133, 2097-2106.
[Tancini 2000] Tancini, B.; Emiliani, C.; Mencarelli, S.; Cavalieri, C.; Stirling, J.L.; Orlacchio, A. Evidence for the regulation of beta-N-acetylhexosaminidase expression during pregnancy in the rat (2000), Biochim. Biophys. Acta, 1475, 184-190.
[Ramot 2004] Ramot, O.; Viterbo, A.; Friesem, D.; Oppenheim, A.; Chet, I. Regulation of two homodimer hexosaminidases in the mycoparasitic fungus Trichoderma asperellum by glucosamine (2004), Curr. Genet., 45, 205-213.
[Sanon 2001] Sanon, A.; Lawrence, F.; Bories, C.; Loiseau, P.M. Purification of N-acetyl-beta-D-hexosaminidase from Trichomonas vaginalis (2001), Exp. Parasitol., 97, 169-172.
[Kurakake 2003] Kurakake, M.; Goto, T.; Ashiki, K.; Suenaga, Y.; Komaki, T. Synthesis of new glycosides by transglycosylation of N-acetylhexosaminidase from Serratia marcescens YS-1 (2003), J. Agric. Food Chem., 51, 1701-1705.
[Oikawa 2003] Oikawa, A.; Itoh, E.; Ishihara, A.; Iwamura, H. Purification and characterization of beta-N-acetylhexosaminidase from maize seedlings (2003), J. Plant Physiol., 160, 991-999.
[Martinez 2000] Martinez, M.L.; Martelotto, L.; Cabada, M.O. Purification and biological characterization of N-acetyl-beta-D-glucosaminidase from Bufo arenarum spermatozoa (2000), Mol. Reprod. Dev., 57, 194-203.
[Jagadeesh 2002] Jagadeesh, B.H.; Prabha, T.N. beta-Hexosaminidase, an enzyme from ripening bell capsicum (Capsicum annuum var variata) (2002), Phytochemistry, 61, 295-300.
[Andersson 2005] Andersson, S.V.; Sjoegren, E.C.; Magnusson, C.; Gierow, J.P. Sequencing, expression, and enzymatic characterization of beta-hexosaminidase in rabbit lacrimal gland and primary cultured acinar cells (2005), Glycobiology, 15, 211-220.
[Gehlhar 2005] Gehlhar, K.; Peters, M.; Brockmann, K.; van Schijndel, H.; Bufe, A. Characterization of modified allergen extracts by in vitro beta-hexosaminidase release from rat basophils (2005), Int. Arch. Allergy Immunol., 136, 311-319.
[Olszewska 2007] Olszewska, E.; Olszewski, S.; Borzym-Kluczyk, M.; Zwierz, K. Role of N-acetyl-beta-d-hexosaminidase in cholesteatoma tissue (2007), Acta Biochim. Pol., 54, 365-370.
[Daimon 2006] Daimon, T.; Katsuma, S.; Kang, W.; Shimada, T. Comparative studies of Bombyx mori nucleopolyhedrovirus chitinase and its host ortholog, BmChi-h (2006), Biochem. Biophys. Res. Commun., 345, 825-833.
[Lien 2007] Lien, T.S.; Yu, S.T.; Wu, S.T.; Too, J.R. Induction and purification of a thermophilic chitinase produced by Aeromonas sp. DYU-Too7 using glucosamine (2007), Biotechnol. Bioprocess Eng., 12, 610-617.
[Ettrich 2007] Ettrich, R.; Kopecky, V.; Hofbauerova, K.; Baumruk, V.; Novak, P.; Pompach, P.; Man, P.; Plihal, O.; Kuty, M.; Kulik, N.; Sklenar, J.; Ryslava, H.; Kren, V.; Bezouska, K. Structure of the dimeric N-glycosylated form of fungal beta-N-acetylhexosaminidase revealed by computer modeling, vibrational spectroscopy, and biochemical studies (2007), BMC Struct. Biol., 7, 32.
[Borzym-Kluczyk 2007] Borzym-Kluczyk, M.; Radziejewska, I.; Olszewska, E.; Szajda, S.; Zwierz, K. Statistical evaluation of the isoform patterns of N-acetyl-beta-hexosaminidase from human renal cancer tissue separated by isoelectrofocusing (2007), Clin. Biochem., 40, 403-406.
[Massaccesi 2007] Massaccesi, L.; Lombardo, A.; Venerando, B.; Tettamanti, G.; Goi, G. Isoenzyme pattern and partial characterization of hexosaminidases in the membrane and cytosol of human erythrocytes (2007), Clin. Biochem., 40, 467-477.
[Marciniak 2006] Marciniak, J.; Zalewska, A.; Popko, J.; Zwierz, K. Optimization of an enzymatic method for the determination of lysosomal N-acetyl-beta-D-hexosaminidase and beta-glucuronidase in synovial fluid (2006), Clin. Chem. Lab. Med., 44, 933-937.
[Popko 2007] Popko, J.; Marciniak, J.; Zalewska, A.; Gorska, A.; Zwierz, K.; Sierakowski, S.; Urban, M. Activity of N-acetyl-beta-hexosaminidase and its isoenzymes in serum and synovial fluid from patients with different arthropathies (2007), Clin. Exp. Rheumatol., 24, 690-693.
[Andersson 2006] Andersson, S.V.; Edman, M.C.; Bekmezian, A.; Holmberg, J.; Mircheff, A.K.; Gierow, J.P. Characterization of beta-hexosaminidase secretion in rabbit lacrimal gland (2006), Exp. Eye Res., 83, 1081-1088.
[Cattaneo 2006] Cattaneo, F.; Pasini, M.E.; Intra, J.; Matsumoto, M.; Briani, F.; Hoshi, M.; Perotti, M.E. Identification and expression analysis of Drosophila melanogaster genes encoding beta-hexosaminidases of the sperm plasma membrane (2006), Glycobiology, 16, 786-800.
[Jagadeesh 2006] Jagadeesh, B.H.; Prabha, T.N.; Srinivasan, K. Multiple forms of beta-hexosaminidase in ripening tomato (Lycopersicum esculentum L.) (2006), Indian J. Plant Physiol., 11, 13-19.
[Tomasiak 2008] Tomasiak, M.M.; Tomasiak, M.; Zietkowski, Z.; Skiepko, R.; Bodzenta-Lukaszyk, A. N-Acetyl-beta-hexosaminidase activity in asthma (2008), Int. Arch. Allergy Immunol., 146, 133-137.
[Strasser 2007] Strasser, R.; Bondili, J.S.; Schoberer, J.; Svoboda, B.; Liebminger, E.; Gloessl, J.; Altmann, F.; Steinkellner, H.; Mach, L. Enzymatic properties and subcellular localization of Arabidopsis beta-N-acetylhexosaminidases (2007), Plant Physiol., 145, 5-16.
[Gutternigg 2009] Gutternigg, M.; Rendic, D.; Voglauer, R.; Iskratsch, T.; Wilson, I.B. Mammalian cells contain a second nucleocytoplasmic hexosaminidase (2009), Biochem. J., 419, 83-90.
[Rountree 2009] Rountree, J.S.; Butters, T.D.; Wormald, M.R.; Boomkamp, S.D.; Dwek, R.A.; Asano, N.; Ikeda, K.; Evinson, E.L.; Nash, R.J.; Fleet, G.W. Design, synthesis, and biological evaluation of enantiomeric beta-N-acetylhexosaminidase inhibitors LABNAc and DABNAc as potential agents against Tay-Sachs and Sandhoff disease (2009), ChemMedChem, 4, 378-392.
[Olszewska 2009] Olszewska, E.; Borzym-Kluczyk, M.; Rzewnicki, I.; Rutkowska, J.; Knas, M.; Rogowski, M.; Waniewska, E.; Wielgosz, R. Hexosaminidase as a new potential marker for larynx cancer (2009), Clin. Biochem., 42, 1187-1189.
[Yang 2008] Yang, Q.; Liu, T.; Liu, F.; Qu, M.; Qian, X. A novel beta-N-acetyl-D-hexosaminidase from the insect Ostrinia furnacalis (Guenee) (2008), FEBS J., 275, 5690-5702.
[Kim 2009] Kim, Y.K.; Kim, K.R.; Kang, D.G.; Jang, S.Y.; Kim, Y.H.; Cha, H.J. Suppression of beta-N-acetylglucosaminidase in the N-glycosylation pathway for complex glycoprotein formation in Drosophila S2 cells (2009), Glycobiology, 19, 301-308.
[Hogenkamp 2008] Hogenkamp, D.G.; Arakane, Y.; Kramer, K.J.; Muthukrishnan, S.; Beeman, R.W. Characterization and expression of the beta-N-acetylhexosaminidase gene family of Tribolium castaneum (2008), Insect Biochem. Mol. Biol., 38, 478-489.
[Bradbury 2009] Bradbury, A.M.; Morrison, N.E.; Hwang, M.; Cox, N.R.; Baker, H.J.; Martin, D.R. Neurodegenerative lysosomal storage disease in European Burmese cats with hexosaminidase beta-subunit deficiency (2009), Mol. Genet. Metab., 97, 53-59.
[Gao 2001] Gao, Y.; Wells, L.; Comer, F.I.; Parker, G.J.; Hart, G.W. Dynamic O-glycosylation of nuclear and cytosolic proteins: cloning and characterization of a neutral, cytosolic beta-N-acetylglucosaminidase from human brain (2001), J. Biol. Chem., 276, 9838-9845.
[Li 2009] Li, H.; Marcelo, F.; Bello, C.; Vogel, P.; Butters, T.D.; Rauter, A.P.; Zhang, Y.; Sollogoub, M.; Bleriot, Y. Design and synthesis of acetamido tri- and tetra-hydroxyazepanes: potent and selective beta-N-acetylhexosaminidase inhibitors (2009), Bioorg. Med. Chem., 17, 5598-5604.
[Ho 2010] Ho, C.W.; Popat, S.D.; Liu, T.W.; Tsai, K.C.; Ho, M.J.; Chen, W.H.; Yang, A.S.; Lin, C.H. Development of GlcNAc-inspired iminocyclitiols as potent and selective N-acetyl-beta-hexosaminidase inhibitors (2010), Chem. Biol., 5, 489-497.
[Kokuho 2010] Kokuho, T.; Yasukochi, Y.; Watanabe, S.; Inumaru, S. Molecular cloning and expression profile analysis of a novel beta-D-N-acetylhexosaminidase of domestic silkworm (Bombyx mori) (2010), Genes Cells, 15, 525-536.
[Ficko-Blean 2009] Ficko-Blean, E.; Gregg, K.J.; Adams, J.J.; Hehemann, J.H.; Czjzek, M.; Smith, S.P.; Boraston, A.B. Portrait of an enzyme, a complete structural analysis of a multimodular beta-N-acetylglucosaminidase from Clostridium perfringens (2009), J. Biol. Chem., 284, 9876-9884.
[Xie 2009b] Xie, X.L.; Huang, Q.S.; Wang, Y.; Ke, C.H.; Chen, Q.X. Modification and modificatory kinetics of the active center of prawn beta-N-acetyl-D-glucosaminidase (2009), J. Biomol. Struct. Dyn., 26, 781-786.
[Lunetta 2010] Lunetta, J.M.; Johnson, S.M.; Pappagianis, D. Molecular cloning, characterization and expression analysis of two beta-N-acetylhexosaminidase homologs of Coccidioides posadasii (2010), Med. Mycol., 48, 744-756.
[Vanek 2011] Vanek, O.; Brynda, J.; Hofbauerova, K.; Kukacka, Z.; Pachl, P.; Bezouska, K.; Rezacova, P. Crystallization and diffraction analysis of beta-N-acetylhexosaminidase from Aspergillus oryzae (2011), Acta Crystallogr. Sect. F, 67, 498-503.
[Ryslava 2011] Ryslava, H.; Kalendova, A.; Doubnerova, V.; Skocdopol, P.; Kumar, V.; Kukacka, Z.; Pompach, P.; Vanek, O.; Slamova, K.; Bojarova, P.; Kulik, N.; Ettrich, R.; Kren, V.; Bezouska, K. Enzymatic characterization and molecular modeling of an evolutionarily interesting fungal beta-N-acetylhexosaminidase (2011), FEBS J., 278, 2469-2484.
[Chen 2011] Chen, L.; Chung, Y.; Chang, Y.; Chang, C. Characterisation of a ?-N-acetylhexosaminidase from a commercial papaya latex preparation (2011), Food Chem., 124, 1404-1410.
[Liu 2011] Liu, T.; Zhang, H.; Liu, F.; Wu, Q.; Shen, X.; Yang, Q. Structural determinants of an insect beta-N-Acetyl-D-hexosaminidase specialized as a chitinolytic enzyme (2011), J. Biol. Chem., 286, 4049-4058.
[Ghosh 2011] Ghosh, S.; Meli, V.S.; Kumar, A.; Thakur, A.; Chakraborty, N.; Chakraborty, S.; Datta, A. The N-glycan processing enzymes alpha-mannosidase and beta-D-N-acetylhexosaminidase are involved in ripening-associated softening in the non-climacteric fruits of capsicum (2011), J. Exp. Bot., 62, 571-582.
[Ferrara 2014] Ferrara, M.C.; Cobucci-Ponzano, B.; Carpentieri, A.; Henrissat, B.; Rossi, M.; Amoresano, A.; Moracci, M. The identification and molecular characterization of the first archaeal bifunctional exo-beta-glucosidase/N-acetyl-beta-glucosaminidase demonstrate that family GH116 is made of three functionally distinct subfamilies (2014), Biochim. Biophys. Acta, 1840, 367-377.
[Nguyen 2012] Nguyen, H.A.; Nguyen, T.H.; K?en, V.; Eijsink, V.G.; Haltrich, D.; Peterbauer, C.K. Heterologous expression and characterization of an N-acetyl-beta-D-hexosaminidase from Lactococcus lactis ssp. lactis IL1403 (2012), J. Agric. Food Chem., 60, 3275-3281.
[Alteen 2016] Alteen, M.G.; Oehler, V.; Nemcovicova, I.; Wilson, I.B.; Vocadlo, D.J.; Gloster, T.M. Mechanism of human nucleocytoplasmic hexosaminidase D (2016), Biochemistry, 55, 2735-2747 .
[Skerlova 2018] Skerlova, J.; Blaha, J.; Pachl, P.; Hofbauerova, K.; Kukacka, Z.; Man, P.; Pompach, P.; Novak, P.; Otwinowski, Z.; Brynda, J.; Vanek, O.; Rezacova, P. Crystal structure of native beta-N-acetylhexosaminidase isolated from Aspergillus oryzae sheds light onto its substrate specificity, high stability, and regulation by propeptide (2018), FEBS J., 285, 580-598 .
[Sun 2018] Sun, Y.; Zhang, J.; Xiang, J. Molecular characterization and function of beta-N-acetylglucosaminidase from ridgetail white prawn Exopalaemon carinicauda (2018), Gene, 648, 12-20 .
[Tropak 2015] Tropak, M.B.; Zhang, J.; Yonekawa, S.; Rigat, B.A.; Aulakh, V.S.; Smith, M.R.; Hwang, H.J.; Ciufolini, M.A.; Mahuran, D.J. Pyrimethamine derivatives insight into binding mechanism and improved enhancement of mutant beta-N-acetylhexosaminidase activity (2015), J. Med. Chem., 58, 4483-4493 .
[Wang 2023] Wang, Y.H.; Liu, W.; Cheng, J.; Li, R.J.; Wen, J.; Mysore, K.S.; Xie, Z.P.; Reinhardt, D.; Staehelin, C. An extracellular beta-N-acetylhexosaminidase of Medicago truncatula hydrolyzes chitooligosaccharides and is involved in arbuscular mycorrhizal symbiosis but not required for nodulation (2023), New Phytol., 239, 1954-1973.